Thyroid Hormone Synthesis
Source: PathBank, through Pathway Commons. Organism: Homo sapiens.
Genes (7): CYBA, CYBB, DUOX1, DUOX2, NOX3, NOX4, TPO
Small molecules (2): hydrogen peroxide; iodide
These relations were computed from reaction records, so a cited paper may support only one of the underlying steps.

Binary relations derived from the pathway's reactions:
- Each of hydrogen peroxide, iodide is consumed under control of CYBA, CYBB, DUOX1, DUOX2, NOX3, NOX4; TPO [PMID 67547, 1722671].
- hydrogen peroxide reacts with iodide [PMID 67547, 1722671, 3153466, 3475693].
- Found in complexes with one another: CYBA, CYBB, DUOX1, DUOX2, NOX3, NOX4, TPO [PMID 14681455, 16326715, 24598074, 27048830].